Candidate Homo sapiens genes, from OCR of the figure and alias matching: GRB2, SHE, TIAM1, RAC1

Caption: CdGAP mediates cross talk between the Ras/MAPK pathway and the regulation of Rac1 activity. Upon PDGF stimulation, Ras activates the MAPK pathway, leading to gene expression and phosphorylation of many cytoplasmic and membrane proteins. In addition, Ras causes cytoskeleton remodeling by activating a guanine nucleotide exchange factor (Tiam-1) for Rac1. We propose that ERK downregulation of CdGAP activity is an additional mechanism by which Ras can maintain active Rac1 in response to growth factor stimulation.
Paper: Extracellular Signal-Regulated Kinase 1 Interacts with and Phosphorylates CdGAP at an Important Regulatory Site. Joseph Tcherkezian, et al. Mol Cell Biol. 2005 Aug;25(15):6314-6329. PMC1190322, FIG. 10
Pathway figure: CdGAP mediates cross talk between the Ras/MAPK pathway and the regulation of Rac1 activity
